Text mining of the figure suggests these Homo sapiens genes: IL1RN, IL6R, VEGFA, VEGFB, VEGFC, VEGFD, PGF, MS4A1, KRT20, IL1A, IL1B, IKBKB, NFKB1, RELA, RELB, REL, NFKB2, IL6, EGFR

Caption: Proposed unified model of the pathophysiology of CD representing the different known and suggested mechanisms involved in that disease. HHV-8–infected cells secrete vIL-6a, which in turn enhances the production of VEGF by the nonlymphoid or plasma cellb. VEGF induces vascular proliferation, a major component of MCD. The endothelium itself is a source of IL-6 production,c thereby contributing to the systemic manifestations of MCD and further enhancing lymphocytic and vascular proliferation. In HHV-8− CD patients, an undefined upstream stimulus might be responsible for IL-6 production.d We believe that the IL-1e production by many cells, such as macrophage or follicular dentritic cells,f induces the generation of IL-6 through the NF-κB signaling pathway. Dysregulation at any level can lead to overproduction of IL-6, which has a pivotal impact on the disease. Several key molecular functions may provide potential therapeutic targets in the management of Castleman's disease (i.e., siltuximab targeting IL-6, tocilizumab targeting IL-6R, steroid and bortezomib targeting the NF-κB pathway, rituximab targeting CD20+ lymphocytes, ganciclovir targeting HHV-8, cetuximab targeting EGFR on follicular dentritic cells, bevacizumab targeting VEGF receptor, anakinra targeting the IL-1 receptor). Of note, the black arrows represent an activation function, whereas the purple arrows represent blocking function.Abbreviations: CD, Castleman's disease; EGFR, epidermal growth factor receptor; HHV-8, human herpes virus 8; IL, interleukin; IL-1Ra, IL-1 receptor antagonist; IL-1R, IL-1 receptor; IL-6R, IL-6 receptor; MCD, multicentric Castleman's disease; NF-κB, nuclear factor κB; VEGF, vascular endothelial growth factor; vIL-6, viral IL-6.
Paper: Castleman's Disease: From Basic Mechanisms to Molecular Therapeutics. Hazem E. El-Osta, et al. Oncologist. 2011 Apr;16(4):497-511. PMC3228122, F1
Pathway figure: Proposed unified model of the pathophysiology of CD representing the different known and suggested mechanisms involved in that disease
